RAB41: pathway-derived functional interactions
Reactome functional interaction network. Organism: Homo sapiens.

RAB41 is functionally linked, without direction, to [same complex, shared input] COG1, COG2, COG3, COG4, COG5, COG6, COG7, COG8.